Thermocryptoxanthin-13 (cpd14678) in ModelSEED biochemistry

formula C59H90O7, charge 0, mass 910.0; SMILES CC1=C(/C=C/C(C)=C/C=C/C(C)=C/C=C/C=C(C)/C=C/C=C(C)/C=C/C2=C(C)C[C@@H](OC3O[C@H](COC(=O)CCCCCCCCCC(C)C)[C@@H](O)[C@H](O)[C@H]3O)CC2(C)C)C(C)(C)CCC1; InChIKey JEEGARLDXJKPPW-LTDAZHCASA-N

KEGG C15954

Consumed in:
- Thermocryptoxanthin-13 => beta-Cryptoxanthin (rxn07417)
- Thermocryptoxanthin-13 => Thermozeaxanthin-15 (rxn07420)